Category: Complement
Organism: Homo sapiens
Source: ICELLNET complex, subfamily

Members (14):
- C1QA, C3, C3AR1, C4A, C5AR1, CR1, CR2, CSPG4, FCER2, ITGAM, ITGAX, ITGB2, NRP1, RPS19